Nmnat1 (MGI:MGI:1913704)
GO-CAM causal activity model. Organism: Mus musculus.

Annotated activities:
- Nmnat1 acts causally upstream of or within response to wounding [direct assay: PMID 16914673]
- Nmnat1 acts causally upstream of or within NAD+ biosynthetic process [direct assay: PMID 16914673]
- Nmnat1 has nicotinamide-nucleotide adenylyltransferase activity [direct assay: PMID 16914673]
- Nmnat1 has nicotinate-nucleotide adenylyltransferase activity [direct assay: PMID 15381699]
Other statements:
- Nmnat1 (located in nucleus) [direct assay: PMID 15381699]